MNXR184417: reaction in the MetaNetX namespace

Reaction: H(+) [side 1] + ADP [side 1] + lipooligosaccharide [side 2] + phosphate [side 1] = ATP [side 1] + lipooligosaccharide [side 1] + H2O [side 1]
Mass and charge balanced. Transport between compartments.
EC numbers: 7.5.2.g

The same reaction in each source database:
- ModelSEED rxn42095: H2O [inside] + ATP [inside] + Lipooligosaccharide [inside] = ADP [inside] + Phosphate [inside] + H+ [inside] + Lipooligosaccharide [outside]
